EC 1.1.1.136: UDP-N-acetylglucosamine 6-dehydrogenase

Other names: UDP-2-acetamido-2-deoxy-D-glucose:NAD oxidoreductase
Class: Oxidoreductases (EC 1.-.-.-) > Acting on the CH-OH group of donors (EC 1.1.-.-) > With NAD(+) or NADP(+) as acceptor (EC 1.1.1.-)
Reaction catalysed:
- UDP-N-acetyl-alpha-D-glucosamine + 2 NAD(+) + H2O = UDP-2-acetamido-2-deoxy-alpha-D-glucuronate + 2 NADH + 3 H(+)
Rhea reactions: UDP-N-acetyl-alpha-D-glucosamine + 2 NAD(+) + H2O = UDP-2-acetamido-2-deoxy-alpha-D-glucuronate + 2 NADH + 3 H(+) (RHEA:13325)
Comments:
- This enzyme participates in the biosynthetic pathway for UDP-alpha-D-ManNAc3NAcA (UDP-2,3-diacetamido-2,3-dideoxy-alpha-D-mannuronic acid), an important precursor of B-band lipopolysaccharide.
Cofactors recorded on its proteins: K(+) (1), NH4(+) (1)
Pathways recorded on its proteins:
- Bacterial outer membrane biogenesis; LPS O-antigen biosynthesis (2)
- Capsule biogenesis; capsule polysaccharide biosynthesis (1)
- Glycan metabolism; Vi-antigen biosynthesis (1)

Swiss-Prot proteins (4 in 4 organisms):
- Bacillus cytotoxicus (strain DSM 22905 / CIP 110041 / 391-98 / NVH 391-98): UGlcNAcDH (A7GKX6)
- Pseudomonas aeruginosa: wbpO (Q9RHD7)
- Pseudomonas aeruginosa (strain ATCC 15692 / DSM 22644 / CIP 104116 / JCM 14847 / LMG 12228 / 1C / PRS 101 / PAO1): wbpA (G3XD94)
- Salmonella typhi: wcdA (Q04972)
